Organism: Bacillus anthracis (strain CDC 684 / NRRL 3495)

Member: Anhydro-N-acetylmuramic acid kinase, gene anmK (BAMEG_2136), UniProt C3LIG8, EC 2.7.1.170
  1,6-anhydro-N-acetyl-beta-muramate + ATP + H2O = N-acetyl-D-muramate 6-phosphate + ADP + H(+) [RHEA:24952]
  Function: Catalyzes the specific phosphorylation of 1,6-anhydro-N-acetylmuramic acid (anhMurNAc) with the simultaneous cleavage of the 1,6-anhydro ring, generating MurNAc-6-P. Is required for the utilization of anhMurNAc either imported from the medium or derived from its own cell wall murein, and thus plays a role in cell wall recycling.
  Evidence for the pathway: by sequence model

Pathway: peptidoglycan recycling (cell wall biogenesis) in Bacillus anthracis (strain CDC 684 / NRRL 3495).
